Relations of Homo sapiens 2-formamido-N(1)-(5-O-phosphonato-D-ribosyl)acetamidine in Recon X, through Pathway Commons
Pathway Commons derived these pairs by rule from the database's reactions. Any PMIDs belong to those reactions, and may not test the pair.

2-formamido-N(1)-(5-O-phosphonato-D-ribosyl)acetamidine is produced from 5-amino-1-(5-phosphonato-D-ribosyl)imidazol-3-ium [PMID 4084560]; L-glutamine; N(2)-formyl-N(1)-(5-phospho-D-ribosyl)glycinamide(2-).
2-formamido-N(1)-(5-O-phosphonato-D-ribosyl)acetamidine is used to produce 5-amino-1-(5-phosphonato-D-ribosyl)imidazol-3-ium [PMID 4084560].